MNXR140481: reaction in the MetaNetX namespace

Reaction: S-adenosyl-L-homocysteine (MNXM1102167) + apigenin 4',7-dimethyl ether (MNXM42330) = S-adenosyl-L-methionine (MNXM1363767) + genkwanin (MNXM54871)
Mass and charge balanced.
EC numbers: 2.1.1

The same reaction in each source database:
- MetaCyc RXN-14750: S-adenosyl-L-methionine + genkwanin => H+ + apigenin-7,4'-dimethyl ether + S-adenosyl-L-homocysteine
- Rhea 73263: genkwanin + S-adenosyl-L-methionine = apigenin 4',7-dimethyl ether + S-adenosyl-L-homocysteine
- ModelSEED rxn46182: S-Adenosyl-L-methionine + Genkwanin = S-Adenosyl-homocysteine + H+ + Apigenin dimethylether
